Laudanine (cpd17712) in ModelSEED biochemistry

formula C20H26NO4, charge 1; SMILES COc1ccc(C[C@H]2c3cc(OC)c(OC)cc3CC[NH+]2C)cc1O; InChIKey MPYHGNAJOKCMAQ-INIZCTEOSA-O

Synonyms: (+)-Laudanidine; (1S)-1-(3-hydroxy-4-methoxybenzyl)-6,7-dimethoxy-2-methyl-1,2,3,4-tetrahydroisoquinolinium; (S)-laudanine; (S)-Laudanine; (S)-codamine; 5-[((1S)-6,7-Dimethoxy-2-methyl-1,2,3,4-tetrahydroisoquinolin-1-yl)methyl]-2-methoxyphenol

KEGG C17592, C20712; MetaCyc CPD-8924; ChEBI 75999

Formed in:
- S-Adenosyl-L-methionine + (R)-Reticuline <=> S-Adenosyl-homocysteine + H+ + Laudanine (rxn14225, EC 2.1.1.-)
- S-Adenosyl-L-methionine + (+)-Reticuline <=> S-Adenosyl-homocysteine + H+ + Laudanine (rxn14258, EC 2.1.1.-, 2.1.1.291)
Consumed in:
- S-Adenosyl-L-methionine + Laudanine <=> S-Adenosyl-homocysteine + H+ + Laudanosine (rxn44468)